A KEGG ortholog group

Functional classification:
* KEGG Orthology (KO) > Brite Hierarchies > Protein families: signaling and cellular processes > Secretion system
* KEGG Orthology (KO) > Brite Hierarchies > Protein families: signaling and cellular processes > Bacterial motility proteins
* Secretion system > Type II secretion system > Pilin secretion/fimbrial assembly protein
* Bacterial motility proteins > Pilus system > Pilus assembly proteins

Name of this ortholog: type IV pilus assembly protein PilN
KEGG ortholog K02663
Symbol: pilN

Genes in model organisms:
* Pseudomonas aeruginosa PAO1: pilN
* Synechocystis sp. PCC 6803: slr1275

Cross-references:
* COG: COG3166

References:
* Yoshihara S et al. Mutational analysis of genes involved in pilus structure, motility and transformation competency in the unicellular motile cyanobacterium Synechocystis sp. PCC 6803. Plant Cell Physiol 42:63-73 (2001) doi:10.1093/pcp/pce007
